Relations of Homo sapiens CASTOR2 in Comparative Toxicogenomics Database, through Pathway Commons

CASTOR2 is affected by 17beta-estradiol [PMID 23019147, 31614463]; Lactic Acid [PMID 30851411]; N(alpha)-methyl-L-tryptophan [PMID 31054353]; all-trans-retinoic acid [PMID 33167477]; benzo[a]pyrene [PMID 27901495]; doxorubicin [PMID 29803840]; methylisothiazolinone [PMID 31629900]; sodium arsenite [PMID 34032870]; trichostatin A [PMID 28542535]; urethane [PMID 28818685].